RHEA:77727: 3-hexadecanoyl-sn-glycerol + 1,2-di-(9Z-octadecenoyl)-sn-glycero-3-phosphocholine = 1-(9Z)-octadecenoyl-3-hexadecanoyl-sn-glycerol + 1-(9Z-octadecenoyl)-sn-glycero-3-phosphocholine

Left side:
- 3-hexadecanoyl-sn-glycerol [3-palmitoyl-sn-glycerol]: CHEBI:64757; formula C19H38O4, charge 0; SMILES CCCCCCCCCCCCCCCC(=O)OC[C@H](O)CO
- 1,2-di-(9Z-octadecenoyl)-sn-glycero-3-phosphocholine [1,2-dioleoyl-sn-glycero-3-phosphocholine]: CHEBI:74669; formula C44H84NO8P, charge 0; SMILES CCCCCCCC/C=C\CCCCCCCC(=O)OC[C@H](COP(=O)([O-])OCC[N+](C)(C)C)OC(=O)CCCCCCC/C=C\CCCCCCCC
Right side:
- 1-(9Z)-octadecenoyl-3-hexadecanoyl-sn-glycerol [1-oleoyl-3-palmitoyl-sn-glycerol]: CHEBI:75867; formula C37H70O5, charge 0; SMILES CCCCCCCC/C=C\CCCCCCCC(=O)OC[C@@H](O)COC(=O)CCCCCCCCCCCCCCC
- 1-(9Z-octadecenoyl)-sn-glycero-3-phosphocholine [1-O-oleoyl-sn-glycero-3-phosphocholine]: CHEBI:28610; formula C26H52NO7P, charge 0; SMILES CCCCCCCC/C=C\CCCCCCCC(=O)OC[C@@H](O)COP(=O)([O-])OCC[N+](C)(C)C
Reaction SMILES (left to right): CCCCCCCCCCCCCCCC(=O)OC[C@H](O)CO.CCCCCCCC/C=C\CCCCCCCC(=O)OC[C@H](COP(=O)([O-])OCC[N+](C)(C)C)OC(=O)CCCCCCC/C=C\CCCCCCCC>>CCCCCCCC/C=C\CCCCCCCC(=O)OC[C@@H](O)COC(=O)CCCCCCCCCCCCCCC.CCCCCCCC/C=C\CCCCCCCC(=O)OC[C@@H](O)COP(=O)([O-])OCC[N+](C)(C)C
Status: approved, chemically balanced.
Specific form of: a 3-acyl-sn-glycerol + a 1,2-diacyl-sn-glycero-3-phosphocholine = a 1,3-diacylglycerol + a 1-acyl-sn-glycero-3-phosphocholine (RHEA:78131)

Literature: PMID:17626977
